N-(4-fluorophenylsulfonyl)-L-valyl-L-leucinal
Mus musculus, Comparative Toxicogenomics Database, MeSH C109145

Interactions in context:
- N-(4-fluorophenylsulfonyl)-L-valyl-L-leucinal inhibits the reaction [Homocysteine results in decreased phosphorylation of and results in decreased expression of NFE2L2 protein] (PMID 22964297)

Effects on cell and tissue processes:
- N-(4-fluorophenylsulfonyl)-L-valyl-L-leucinal inhibits the reaction [[tributyltin results in decreased peripheral nervous system neuron axonogenesis] which results in decreased axon], in Ganglia, Spinal, Neurons, Axons (PMID 33481012)
